Rspo2 (MGI:MGI:1922667)
Organism: Mus musculus
Type: Gene Ontology causal activity model

Annotated activities:
- Rspo2 has heparin binding [direct assay: PMID 18256198]
- Rspo2 acts causally upstream of or within positive regulation of canonical Wnt signaling pathway [direct assay, mutant phenotype: PMID 18256198, PMID 19213727]
- Rspo2 acts causally upstream of or within embryonic hindlimb morphogenesis (results in morphogenesis of hindlimb) [genetic interaction: PMID 18256198]
- Rspo2 acts causally upstream of or within embryonic forelimb morphogenesis (results in morphogenesis of forelimb) [genetic interaction: PMID 18256198]
- Rspo2 acts causally upstream of or within dopaminergic neuron differentiation (occurs in brain) [mutant phenotype: PMID 24066094]
- Rspo2 acts causally upstream of or within epithelial tube branching involved in lung morphogenesis (occurs in left lung rudiment epithelium) [mutant phenotype: PMID 18256198]
- Rspo2 acts causally upstream of or within epithelial tube branching involved in lung morphogenesis (occurs in right lung rudiment epithelium) [mutant phenotype: PMID 18256198]
- Rspo2 acts causally upstream of or within osteoblast differentiation [genetic interaction: PMID 19213727]
- Rspo2 acts causally upstream of or within negative regulation of odontogenesis of dentin-containing tooth [mutant phenotype: PMID 24616052]
- Rspo2 acts causally upstream of or within bone mineralization [genetic interaction: PMID 19213727]
- Rspo2 acts causally upstream of or within lung growth (occurs in lung) [mutant phenotype: PMID 18256198]
- Rspo2 acts causally upstream of or within trachea cartilage morphogenesis [genetic interaction: PMID 18256198]
- Rspo2 acts causally upstream of or within osteoblast differentiation (results in acquisition of features of osteoblast) [genetic interaction: PMID 19213727]
Other statements:
- Rspo2 (located in cell surface) [direct assay: PMID 18256198]
- Rspo2 (located in extracellular region) [direct assay: PMID 16543246]